SLIT2: pathway-derived functional interactions
Reactome functional interaction network. Organism: Homo sapiens.

SLIT2 acts on [catalysis] CDC42, RAC1.
SLIT2 inhibits (-) [inhibition] RHOA.
SLIT2 inhibits (-) and is acted on by [activation, inhibition] EYA1, HOXA11, HOXC11, HOXD11, ITGA8, ITGB1, NPNT, PAX2, WNT11.
SLIT2 is functionally linked, without direction, to [same complex, same reaction, shared input] MYO9B.
SLIT2 is functionally linked, without direction, to [same complex, shared input] ABL1, ABL2, ARHGAP39, CAP1, CAP2, CLASP1, CLASP2, CXCL12, CXCR4, DAG1, DCC, ENAH, EVL, GPC1, NCK1, NCK2, ROBO1, ROBO2, SOS1, SOS2, SRGAP1, SRGAP2, SRGAP3, VASP.
SLIT2 is functionally linked, without direction, to [same reaction] FOXC1, FOXC2.